MNXR205140: reaction in the MetaNetX namespace

Reaction: Fatty-Acid-Ld-Pe-Pool (MNXM1563676) + 1-Acyl-Sn-Glycero-3-Phosphoethanolamine (MNXM1563737) = 1,2-distearoylphosphatidylethanolamine (MNXM733922) + H2O (WATER)
Not balanced or not checked.

The same reaction in each source database:
- VMH HMR_0643: Water + phosphatidylethanolamine => h + 1-Acyl-Sn-Glycero-3-Phosphoethanolamine + Fatty-Acid-Ld-Pe-Pool
